Candidate Homo sapiens genes, from OCR of the figure and alias matching: WNT10B, CTNNB1, IKBKG, WNT4, WNT1, WNT7A, WNT2, CHUK, WNT16, WNT7B, WNT8B, WNT2B, NFKB1, WNT9A, IKBKB, WNT8A, WNT11, WNT6, WNT5B, WNT3, TNF, WNT10A, WNT9B, WNT3A, WNT5A

Caption: Proinflammatory cytokines, such as TNF-α, trigger phosphorylation and activation of the IKK complex, which is composed of two catalytic kinase subunits (IKK1 and IKK2) and the regulatory subunit NEMO. As a consequence, the inhibitory protein IκB is phosphorylated, ubiquitinated, and then degraded by the proteasome. The NF-κB dimer (e.g., p50 and p65) translocates into the nucleus and regulates target gene expression. Vlantis et al. overexpressed constitutively active IKK2 in IECs (). This led to inflammation (immune cell infiltration) and tumorigenesis via intrinsic and paracrine mechanisms. As depicted here, they found that overexpression of constitutively active IKK2 led to activation of the Wnt/β-catenin pathway. However, it is not yet clear how this is regulated (directly via IKK or indirectly via NF-κB or NF-κB target genes).
Paper: Intestinal carcinogenesis: IKK can go all the way. Yoshiaki Sunami, et al. J Clin Invest. 2011 Jul 1;121(7):2551-2553. PMC3223848, Figure 1
Pathway figure: Intestinal carcinogenesis: IKK can go all the way
